Caption: Model proposing how different regulatory mechanisms cooperate to determine Hog1 intracellular distribution. (A) Under favorable growth conditions Hog1 travels between cytoplasm and nucleus. This cycling is independent of activity and the presence of upstream components of the MAPK pathway. (B) During acute stress Hog1 rapidly accumulates in the nucleus. Hog1 phosphorylation by Pbs2 is essential for this process. Phosphorylated Hog1 is either more competent for nuclear import or less competent for nuclear export (as indicated by the thickness of the arrows). At the same time, some nuclear retention factors accumulate in the nuclear compartment. At this step, Hog1 kinase might modify stress response–specific targets. (C) Late phase of adaptation induces kinase activity-dependent nuclear export of Hog1. There are three potential mechanisms for which kinase activity is necessary. Hog1 might activate nuclear phosphatases; that might convert Hog1 into a more efficient export cargo. Alternatively, nuclear substrates phosphorylated by Hog1 might be exported, decreasing the concentration of nuclear retention factors. Finally, Hog1 might be required to enhance the activity of an export system. P, phosphate; PP, protein phosphatase.
Paper: Kinase Activity-dependent Nuclear Export Opposes Stress-induced Nuclear Accumulation and Retention of Hog1 Mitogen-activated Protein Kinase in the Budding Yeast Saccharomyces cerevisiae. Vladimír Reiser, et al. Mol Biol Cell. 1999 Apr;10(4):1147-1161. PMC25242, F9
Pathway figure: Model proposing how different regulatory mechanisms cooperate to determine Hog1 intracellular distribution
